mothers against decapentaplegic homolog 4
KEGG ortholog K04501
Symbol: SMAD4

Pathways:
* FoxO signaling pathway (map04068)
* Hormone signaling (map04081)
* Cell cycle (map04110)
* Wnt signaling pathway (map04310)
* TGF-beta signaling pathway (map04350)
* Apelin signaling pathway (map04371)
* Hippo signaling pathway (map04390)
* Adherens junction (map04520)
* Signaling pathways regulating pluripotency of stem cells (map04550)
* Th17 cell differentiation (map04659)
* map04900 (map04900)
* AGE-RAGE signaling pathway in diabetic complications (map04933)
* Hepatitis B (map05161)
* Human T-cell leukemia virus 1 infection (map05166)
* Pathways in cancer (map05200)
* Colorectal cancer (map05210)
* Pancreatic cancer (map05212)
* Chronic myeloid leukemia (map05220)
* Hepatocellular carcinoma (map05225)
* Gastric cancer (map05226)

Diseases:
* Pancreatic cancer (H00019)
* Colorectal cancer (H00020)
* Hereditary hemorrhagic telangiectasia (H00533)
* Juvenile polyposis syndrome (H01023)
* Myhre syndrome (H02102)

Genes in model organisms:
* Homo sapiens (human): SMAD4
* Mus musculus (house mouse): Smad4
* Drosophila melanogaster (fruit fly): Med
* Caenorhabditis elegans (nematode): daf-3, sma-4
* Rattus norvegicus (rat): Smad4
* Danio rerio (zebrafish): smad10b, smad4a, smad10a, smad4b

Cross-references:
* GO: 0070412

References:
* Hahn SA et al. DPC4, a candidate tumor suppressor gene at human chromosome 18q21.1. Science 271:350-3 (1996) PMID:8553070
